Pathway figure: Metabolic Reprogramming in HIV-Associated Neurocognitive Disorders
Paper: Metabolic Reprogramming in HIV-Associated Neurocognitive Disorders. Charles N. S. Allen, et al. Front Cell Neurosci. 2022;16:812887. PMC8997587, F3

Caption: Alterations in the TCA cycle and glutaminolysis pathway after gp120 treatment. TCA cycle and glutaminolysis pathway metabolites that are upregulated (green), downregulated (red), and not significantly changed (blue) in LUHMES treated with gp120 compared to control cells. Graphs show changes in the associated TCA cycle and glutaminolysis pathway metabolites in control and gp120 treated LUHMES. Bar Graphs black bars are control samples, gray bars are gp120 treated samples (*p < 0.05, **p < 0.01).
